Ets1: innate immunity interactions
Curated in InnateDB. Organism: Mus musculus.

Ets1 physically associates with Trac enhancer (physical association; Trac DNA). chromatin immunoprecipitation assay, thymocyte, PMID 19596981